pyrrothine (cpd32173) in ModelSEED biochemistry

formula C6H6N2OS2, charge 0, mass 186.246; SMILES Cn1c2cssc-2c(N)c1=O; InChIKey RQIPPEUKPSPCCI-UHFFFAOYSA-N

MetaCyc CPD-17939

Consumed in:
- Benzoyl-CoA + pyrrothine => CoA + benzoyl-pyrrothine (rxn43523)
- 3 H2O + pyrrothine => Cystine (rxn45919)